Organism: Saccharomyces cerevisiae S288C
EC: 1.2.1.3

Pathways:
Glutamate Metabolism (PW002376); Proline Metabolism (PW002365)

Reactions:
l-Glutamic-gamma-semialdehyde + NAD + water => hydron + NADH + L-Glutamic acid
L-Proline + Ubiquinone Q1 => hydron + QH(2) + 1-Pyrroline-5-carboxylic acid

Metabolites:
Ubiquinone Q1; NAD; NADH; 1-Pyrroline-5-carboxylic acid; L-Glutamic acid; L-Proline; hydron; water; l-Glutamic-gamma-semialdehyde; QH(2)

Gene Ontology:
Function: mitochondrial matrix; aldehyde dehydrogenase (NAD) activity; aldehyde dehydrogenase [NAD(P)+] activity; cellular aldehyde metabolic process; ethanol catabolic process

Protein: Aldehyde dehydrogenase 2, mitochondrial (ALD2, UniProt P32872)